Pathway figure: Schematic of metabolic pathways influenced by IAV infection
Paper: Metabolomic Analysis of Influenza A Virus A/WSN/1933 (H1N1) Infected A549 Cells during First Cycle of Viral Replication. Xiaodong Tian, et al. Viruses. 2019 Nov;11(11):1007. PMC6893833, F4
Candidate Homo sapiens genes, from OCR of the figure and alias matching: MFAP1

Caption: Schematic of metabolic pathways influenced by IAV infection. The pathways depicted here are indicative of numerous cellular metabolic pathways. Glycerophospholipid metabolism, glutathione metabolism, fatty acid biosynthesis, the hexosamine pathway, glycolysis, and purine metabolism pathways are highlighted. The metabolites with red (upregulated) and green (downregulated) labels are significantly altered metabolites in A/WSN/1933.
